Reaction: NADH + 5-octacosenal = octacosan-1-ol + NAD(+)
Not balanced or not checked.

The same reaction in each source database:
- ModelSEED: NAD + Octacosanol = NADH + 3 H+ + 5-octacosenal

Names: alcohol dehydrogenase [NAD(P)+]; ALCOHOL-DEHYDROGENASE-NADP+-RXN.c.metaexp.CPD-7872_CPD-7913_NAD_NADH; alcohol dehydrogenase [NAD(P)]; alcohol:NAD(P)+ oxidoreductase; aldehyde reductase (NADPH/NADH); retinal reductase; alcohol dehydrogenase [NAD(P)(+)]
EC numbers: 1.1.1.71 (alcohol dehydrogenase [NAD(P)(+)])
Source identifiers: ModelSEED rxn36128
MetaNetX MNXR181457
